Protein-C-terminal-L-Arginine (cpd36556) in ModelSEED biochemistry

formula C8H16N5O3R2, charge 1; SMILES *[NH2+][C@@H](*)C(=O)N[C@@H](CCC[NH+]=C(N)N)C(=O)[O-]

Synonyms: a [peptide] with a C-terminal L-arginine; a [peptide]-with a C-terminal L-arginine; a [protein] with a C-terminal L-arginine; a [protein]-with a C-terminal L-arginine

MetaCyc Peptide-with-C-terminal-Arginine, Protein-C-terminal-L-Arginine

Formed in:
- H2O + a peptide with an internal L-arginine <=> N-Terminal amino acid + Protein-C-terminal-L-Arginine (rxn58146)
Consumed in:
- H2O + Protein-C-terminal-L-Arginine <=> L-Arginine + Peptides-holder (rxn42094, EC 3.4.16.6, 3.4.17.10)